Pathway: peptidoglycan recycling
Organism: Prochlorococcus marinus (strain MIT 9211)

Class: Cell wall biogenesis

Member: Anhydro-N-acetylmuramic acid kinase, gene anmK (P9211_00951), UniProt A9B9H1, EC 2.7.1.170
  1,6-anhydro-N-acetyl-beta-muramate + ATP + H2O = N-acetyl-D-muramate 6-phosphate + ADP + H(+) [RHEA:24952]
  Evidence for the pathway: by sequence model
